Polypeptide chain elongation in Bacillus cereus (strain AH820)

Class: Protein biosynthesis

Member: Elongation factor P, gene efp (BCAH820_4217), UniProt B7JM48
  Location: Cytoplasm
  Function: Involved in peptide bond synthesis. Stimulates efficient translation and peptide-bond synthesis on native or reconstituted 70S ribosomes in vitro. Probably functions indirectly by altering the affinity of the ribosome for aminoacyl-tRNA, thus increasing their reactivity as acceptors for peptidyl transferase.
  Evidence for the pathway: by sequence model
